Increased, seizure leads to Increased, epilepsy
Key event relationship 1550, AOP-Wiki
Upstream event: Increased, seizure
Downstream event: Increased, epilepsy

Part of:
- presynaptic neuron 1 activation to epilepsy (AOP 230)
- presynaptic neuron 2 repression to epilepsy (AOP 231)